Caption: Simplified biosynthetic scheme showing the predicted incorporation pattern of [1-13C]-glucose isotopically labeled IPP in salvinorin A (1) derived from either the MVA route (blue labels) or DOXP pathway (green labels).
Paper: Biosynthesis of salvinorin A proceeds via the deoxyxylulose phosphate pathway. Lukasz Kutrzeba, et al. Phytochemistry. ;68(14):1872-1881. PMC2065853, F2
Pathway figure: Simplified biosynthetic scheme showing the predicted incorporation pattern of [1-13C]-glucose isotopically labeled IPP in salvinorin A (1) derived from either the MVA route (blue labels) or DOXP pathway (green labels)
